Pathway figure: Anticancer effects and underlying molecular mechanisms of Orostachys japonica (O) and its two compounds (kaempferol (K) and quercetin (Q))
Paper: Beneficial Actions of Orostachys japonica and Its Compounds against Tumors via MAPK Signaling Pathways. Soyoung Hur, et al. Nutrients. 2021 Feb;13(2):555. PMC7915109, F4

Caption: Anticancer effects and underlying molecular mechanisms of Orostachys japonica (O) and its two compounds (kaempferol (K) and quercetin (Q)). O. japonica increases the expression of tumor suppression gene p53 and regulates MAPK pathways, which involves the PI3K pathway and cancer glycolysis. These pathways may therefore control the expression of various markers contributing to the anticancer effects of O. japonica. Kaempferol and quercetin are shown to exhibit antiproliferative effects via PI3K signaling cascades. Quercetin inhibited HIF-1α and GLUT-4 expression and regulated Wnt/β-catenin. Kaempferol inhibited NF-κB and c-Myc expression and upregulated p21 activity, thus suppressing tumor growth and angiogenesis. PTEN: phosphatase and tensin homolog; HIF: hypoxia-inducible factors; GLUT: glucose transporter; NF-κB: nuclear factor kappa-light-chain-enhancer of activated B cells; c-Myc: cellular Myc.
